Organism: Mus musculus

Receptors in cell-cell communication lists:
1. [this ligand] (Epithelial cell adhesion molecule): listed by Baccin 2020; membrane ligand; curators' verdict: correct; PMID 25163760

Ligand: Epcam
Protein name: Epithelial cell adhesion molecule